ncln (ZFIN:ZDB-GENE-030131-8788)
GO-CAM causal activity model. Organism: Danio rerio.

Annotated activities:
- ncln acts causally upstream of or within enteric nervous system development [mutant phenotype: PMID 28274275]
- ncln acts causally upstream of or within regulation of signal transduction [mutant phenotype: PMID 15257293]